G beta:gamma signalling through BTK

Organism: Homo sapiens
Source: Reactome R-HSA-8964315

Parent pathway: G-protein beta:gamma signalling

G-Protein Coupled Receptors (GPCR) sense extracellular signals and activate different Guanine nucleotide binding proteins (G-proteins) that have alpha, beta and gamma subunits. Upon activation, the alpha subunit of G-proteins dissociates from beta-gamma and the both are then free to regulate downstream effectors. G-protein beta-gamma complex, along with phosphatidylinositol 3,4,5-trisphosphate (PIP3), recruits the non-receptor Tyrosine-protein kinase BTK to the cell membrane. Here, the G-protein beta-gamma complex activates BTK. Subsequently, active BTK dissociates from the complex to phosphorylate downstream substrates. Physiologically, BTK plays a key role in B lymphocyte development, differentiation and signalling.
PMID: 11698416, 7567982

Steps in order:

1. G beta-gamma complex and PIP3 recruit BTK to membrane
G-Protein Coupled Receptors (GPCR) sense extracellular signals and activate different Guanine nucleotide binding proteins (G-proteins) that have alpha, beta and gamma subunits. Upon activation, the alpha subunit of G-proteins dissociates from beta-gamma and the both are then free to regulate downstream effectors. G-protein beta-gamma complex, along with phosphatidylinositol 3,4,5-trisphosphate (PIP3), recruits the non-receptor Tyrosine-protein kinase BTK to the cell membrane. This recruitment involves binding of the G-protein beta-gamma complex to the pleckstrin homology/Tec-homology module of Btk. Here, BTK is activated and subsequently released to the cytoplasm. Physiologically, BTK plays a key role in B lymphocyte development, differentiation and signalling.
BTK [cytosol] + PIP3 [plasma membrane] + G-protein beta-gamma complex [plasma membrane] => PIP3:BTK:G-protein beta-gamma complex [plasma membrane]
Where:
  PIP3 = 1-phosphatidyl-1D-myo-inositol 3,4,5-trisphosphate(7-)
  G-protein beta-gamma complex = complex of G-protein gamma subunit, GNB
  G-protein gamma subunit = any of GNG2, GNG3, GNG4, GNG5, GNG7, GNG8, GNGT2, GNG10, GNG11, GNG12, GNG13, GNGT1
  GNB = any of GNB1, GNB2, GNB3, GNB4, GNB5
  PIP3:BTK:G-protein beta-gamma complex = complex of BTK, PIP3, G-protein beta-gamma complex
PMID: 11698416, 7567982
Follows, from another pathway: Dissociation of the Prostacyclin receptor:Gs complex (in Prostacyclin signalling through prostacyclin receptor); Dissociation of the P2Y purinoceptor 12:Gi complex (in ADP signalling through P2Y purinoceptor 12); Dissociation of the P2Y purinoceptor 1:Gq complex (in ADP signalling through P2Y purinoceptor 1); Thrombin-activated PARs:Gq (active) dissociate (in Thrombin signalling through proteinase activated receptors (PARs)); Thrombin-activated PARs:G12/13 (active) dissociate (in Thrombin signalling through proteinase activated receptors (PARs)); The Ligand:GPCR:Gs complex dissociates (in G alpha (s) signalling events); The Ligand:GPCR:Gi complex dissociates (in G alpha (i) signalling events); The Ligand:GPCR:Gz complex dissociates (in G alpha (z) signalling events); The Ligand:GPCR:Gq complex dissociates (in G alpha (q) signalling events); The Ligand:GPCR:G12/13 complex dissociates (in G alpha (12/13) signalling events); G-protein subunits dissociate from WNT:FZD complex (in Ca2+ pathway)
Next: step 2

2. BTK in PIP3:BTK:G beta-gamma complex is activated
G-Protein Coupled Receptors (GPCR) sense extracellular signals and activate different Guanine nucleotide binding proteins (G-proteins) that have alpha, beta and gamma subunits. Upon activation, the alpha subunit of G-proteins dissociates from beta-gamma and the both are then free to regulate downstream effectors. G-protein beta-gamma complex, along with phosphatidylinositol 3,4,5-trisphosphate (PIP3), recruits the non-receptor Tyrosine-protein kinase BTK to the cell membrane. In the membrane, the G-protein beta-gamma complex binds to the catalytic domain of BTK and activates it. Active BTK is then released to the cytoplasm. Physiologically, BTK plays a key role in B lymphocyte development, differentiation and signalling.
PIP3:BTK:G-protein beta-gamma complex => PIP3:Active BTK:G-protein beta-gamma complex
Location: plasma membrane
Where:
  PIP3:Active BTK:G-protein beta-gamma complex = complex of PIP3, Active BTK, G-protein beta-gamma complex
PMID: 11742120, 11698416, 7567982
Next: step 3

3. PIP3:BTK:G beta-gamma complex dissociates to Active BTK, PIP3 and G beta-gamma complex
G-Protein Coupled Receptors (GPCR) sense extracellular signals and activate different Guanine nucleotide binding proteins (G-proteins) that have alpha, beta and gamma subunits. Upon activation, the alpha subunit of G-proteins dissociates from beta-gamma and the both are then free to regulate downstream effectors. G-protein beta-gamma complex, along with phosphatidylinositol 3,4,5-trisphosphate (PIP3), recruits the non-receptor Tyrosine-protein kinase BTK to the cell membrane. Here, the G-protein beta-gamma complex activates BTK. Once active, BTK dissociates from PIP3 and G-protein beta-gamma complex and is released to the cytoplasm to phosphorylate downstream substrates. Physiologically, BTK plays a key role in B lymphocyte development, differentiation and signalling.
PIP3:Active BTK:G-protein beta-gamma complex [plasma membrane] => PIP3 [plasma membrane] + Active BTK [cytosol] + G-protein beta-gamma complex [plasma membrane]
PMID: 11698416, 7567982

Members (18): BTK, GNB1, GNB2, GNB3, GNB4, GNB5, GNG10, GNG11, GNG12, GNG13, GNG2, GNG3, GNG4, GNG5, GNG7, GNG8, GNGT1, GNGT2